Left side:
- D-cellohexaose: CHEBI:143194; formula C36H62O31, charge 0; SMILES OC[C@H]1O[C@@H](O[C@H]2[C@H](O)[C@@H](O)[C@H](O[C@H]3[C@H](O)[C@@H](O)[C@H](O[C@H]4[C@H](O)[C@@H](O)[C@H](O[C@H]5[C@H](O)[C@@H](O)[C@H](O[C@H]6[C@H](O)[C@@H](O)C(O)O[C@@H]6CO)O[C@@H]5CO)O[C@@H]4CO)O[C@@H]3CO)O[C@@H]2CO)[C@H](O)[C@@H](O)[C@@H]1O
- O2 [dioxygen]: CHEBI:15379; formula O2, charge 0; SMILES O=O
Right side:
- D-cellohexaono-1,5-lactone: CHEBI:143174; formula C36H60O31, charge 0; SMILES O=C1O[C@H](CO)[C@@H](O[C@@H]2O[C@H](CO)[C@@H](O[C@@H]3O[C@H](CO)[C@@H](O[C@@H]4O[C@H](CO)[C@@H](O[C@@H]5O[C@H](CO)[C@@H](O[C@@H]6O[C@H](CO)[C@@H](O)[C@H](O)[C@H]6O)[C@H](O)[C@H]5O)[C@H](O)[C@H]4O)[C@H](O)[C@H]3O)[C@H](O)[C@H]2O)[C@H](O)[C@H]1O
- H2O2 [hydrogen peroxide]: CHEBI:16240; formula H2O2, charge 0; SMILES OO
Reaction SMILES (left to right): OC[C@H]1O[C@@H](O[C@H]2[C@H](O)[C@@H](O)[C@H](O[C@H]3[C@H](O)[C@@H](O)[C@H](O[C@H]4[C@H](O)[C@@H](O)[C@H](O[C@H]5[C@H](O)[C@@H](O)[C@H](O[C@H]6[C@H](O)[C@@H](O)C(O)O[C@@H]6CO)O[C@@H]5CO)O[C@@H]4CO)O[C@@H]3CO)O[C@@H]2CO)[C@H](O)[C@@H](O)[C@@H]1O.O=O>>O=C1O[C@H](CO)[C@@H](O[C@@H]2O[C@H](CO)[C@@H](O[C@@H]3O[C@H](CO)[C@@H](O[C@@H]4O[C@H](CO)[C@@H](O[C@@H]5O[C@H](CO)[C@@H](O[C@@H]6O[C@H](CO)[C@@H](O)[C@H](O)[C@H]6O)[C@H](O)[C@H]5O)[C@H](O)[C@H]4O)[C@H](O)[C@H]3O)[C@H](O)[C@H]2O)[C@H](O)[C@H]1O.[H]OO[H]
Status: approved, chemically balanced.

Enzymes curated in Swiss-Prot (1 proteins, 1 organisms):
- Sarocladium strictum (Black bundle disease fungus) (Acremonium strictum): gluO, Glucooligosaccharide oxidase (Q6PW77; experimental; PMID:16332885)

Literature: PMID:16332885

These participants make up RHEA:59668: D-cellohexaose + O2 = D-cellohexaono-1,5-lactone + H2O2
